CAND1: pathway-derived functional interactions
Reactome functional interaction network. Organism: Homo sapiens.

CAND1 is acted on by [expression control] BRCA1.
CAND1 is functionally linked, without direction, to [same complex, shared input] ANKRD9, ASB1, ASB10, ASB11, ASB12, ASB13, ASB14, ASB15, ASB16, ASB17, ASB18, ASB2, ASB3, ASB4, ASB5, ASB6, ASB7, ASB8, ASB9, BTBD1, BTBD6, BTRC, CCNF, CISH, COP1, CUL1, CUL2, CUL3, CUL4A, CUL4B, CUL5, DCAF10, DCAF11, DCAF13, DCAF16, DCAF17, DCAF4, DCAF5, DCAF6, DCAF7, DCAF8, DDA1, DDB1, DDB2, DTL, ELOB, ELOC, ERCC8, FBXL12, FBXL13, FBXL14, FBXL15, FBXL16, FBXL18, FBXL19, FBXL20, FBXL21P, FBXL22, FBXL3, FBXL4, FBXL5, FBXL7, FBXL8, FBXO10, FBXO11, FBXO15, FBXO17, FBXO2, FBXO21, FBXO22, FBXO27, FBXO30, FBXO31, FBXO32, FBXO4, FBXO40, FBXO41, FBXO44, FBXO6, FBXO7, FBXO9, FBXW10, FBXW11, FBXW12, FBXW2, FBXW4, FBXW5, FBXW7, FBXW8, FBXW9, FEM1A, FEM1B, FEM1C, GAN, KBTBD13, KBTBD6, KBTBD7, KBTBD8, KCTD6, KCTD7, KEAP1, KLHL11, KLHL13, KLHL2, KLHL20, KLHL21, KLHL22, KLHL25, KLHL3, KLHL41, KLHL42, KLHL5, KLHL9, LMO7, LRR1, LRRC41, NEURL2, RBBP5, RBBP7, RBX1, RNF7, SKP1, SKP2, SOCS2, SOCS3, SOCS5, SOCS6, SPSB1, SPSB2, SPSB3, SPSB4, TULP4, VHL, WDR5, WDTC1, WSB1, WSB2, ZBTB16.
CAND1 is functionally linked, without direction, to [shared input] CCDC22, COMMD1.